MNXR181735: aldehyde dehydrogenase [NAD(P)+]

Reaction: (11Z)-eicosenoate + NADPH = NADP(+) + levopimaradienal + H2O
Not balanced or not checked.
Compounds:
- (11Z)-eicosenoate (MNXM1107952; chebi:32426), C20H37O2, charge -1, SMILES CCCCCCCC/C=C\CCCCCCCCCC(=O)[O-]
- NADPH (MNXM738702; chebi:57783), C21H26N7O17P3, charge -4, SMILES NC(=O)C1=CN([C@@H]2O[C@H](COP(=O)([O-])OP(=O)([O-])OC[C@H]3O[C@@H](N4C=NC5=C4N=CN=C5N)[C@H](OP(=O)([O-])[O-])[C@@H]3O)[C@@H](O)[C@H]2O)C=CC1
- NADP(+) (MNXM5; chebi:58349), C21H25N7O17P3, charge -3, SMILES NC(=O)C1=CC=C[N+]([C@@H]2O[C@H](COP(=O)([O-])OP(=O)([O-])OC[C@H]3O[C@@H](N4C=NC5=C4N=CN=C5N)[C@H](OP(=O)([O-])[O-])[C@@H]3O)[C@@H](O)[C@H]2O)=C1
- levopimaradienal (MNXM734867; metacycM:CPD-8707), C20H30O, charge 0, SMILES CC(C)C1=CC[C@H]2C(=C1)CCC1[C@]2(C)CCC[C@@]1(C)C=O
- H2O (WATER; mnx:WATER), H2O, charge 0, SMILES [H]O[H]
EC numbers: 1.2.1.5 (aldehyde dehydrogenase [NAD(P)(+)])

The same reaction in each source database:
- ModelSEED rxn36418 (aldehyde dehydrogenase [NAD(P)+]; ALDEHYDE-DEHYDROGENASE-NADORNOP+-RXN.c.metaexp.CPD-12189_CPD-8707_NADP_NADPH; ALDH; aldehyde:NAD(P)+ oxidoreductase): H2O + NADP + 6 H+ + levopimaradienal = NADPH + Icosenoic acid
